MRPL10: innate immunity interactions
Curated in InnateDB. Organism: Homo sapiens.

APP physically associates with MRPL10 (physical association). protein array, PMID 21832049